MNXR167666: reaction in the MetaNetX namespace

Reaction: (2E,14Z,17Z,20Z,23Z,26Z,29Z)-dotriacontaheptaenoyl-CoA (MNXM145972) + H2O (WATER) = (3R)-hydroxy-(14Z,17Z,20Z,23Z,26Z,29Z)-dotriacontahexaenoyl-CoA (MNXM145996)
Mass and charge balanced.
Compounds:
- (2E,14Z,17Z,20Z,23Z,26Z,29Z)-dotriacontaheptaenoyl-CoA (MNXM145972; chebi:76504), C53H80N7O17P3S, charge -4, SMILES CC/C=C\C/C=C\C/C=C\C/C=C\C/C=C\C/C=C\CCCCCCCCCC/C=C/C(=O)SCCNC(=O)CCNC(=O)[C@H](O)C(C)(C)COP(=O)([O-])OP(=O)([O-])OC[C@H]1O[C@@H](N2C=NC3=C2N=CN=C3N)[C@H](O)[C@@H]1OP(=O)([O-])[O-]
- H2O (WATER; mnx:WATER), H2O, charge 0, SMILES [H]O[H]
- (3R)-hydroxy-(14Z,17Z,20Z,23Z,26Z,29Z)-dotriacontahexaenoyl-CoA (MNXM145996; chebi:76502), C53H82N7O18P3S, charge -4, SMILES CC/C=C\C/C=C\C/C=C\C/C=C\C/C=C\C/C=C\CCCCCCCCCC[C@@H](O)CC(=O)SCCNC(=O)CCNC(=O)[C@H](O)C(C)(C)COP(=O)([O-])OP(=O)([O-])OC[C@H]1O[C@@H](N2C=NC3=C2N=CN=C3N)[C@H](O)[C@@H]1OP(=O)([O-])[O-]

The same reaction in each source database:
- Rhea 39615: (3R)-hydroxy-(14Z,17Z,20Z,23Z,26Z,29Z)-dotriacontahexaenoyl-CoA = (2E,14Z,17Z,20Z,23Z,26Z,29Z)-dotriacontaheptaenoyl-CoA + H2O
